Card9: innate immunity interactions
Curated in InnateDB. Organism: Mus musculus.

- Card9 interacts with Bcl10 (physical association). anti bait coimmunoprecipitation, dendritic cell, bone marrow, PMID 19136564
- Card9 physically interacts with Nod2 (physical interaction). coimmunoprecipitation, macrophage, ascites, PMID 17187069
- Complex of 3 interactors (physical association). anti bait coimmunoprecipitation, dendritic cell, bone marrow cell, PMID 22265677
- Complex of 3 interactors (physical association). anti bait coimmunoprecipitation, macrophage, bone marrow-derived macrophage, PMID 25267792
- Complex of 5 interactors (physical association). anti tag coimmunoprecipitation, macrophage, ascites, PMID 22423967
- KIAA0226 interacts with Card9 (physical association). anti tag coimmunoprecipitation, macrophage, ascites, PMID 22423967
- Ripk2 interacts with Card9 (physical association). coimmunoprecipitation, kidney cell line, PMID 17486093